A KEGG ortholog group

The ortholog described above: nucleus-vacuole junction protein 2
KEGG ortholog K29087
Symbol: NVJ2
